Canonical pathway of ET-1
Endothelin Receptor Antagonists: Status Quo and Future Perspectives for Targeted Therapy. Frederik C. Enevoldsen, et al. J Clin Med. 2020 Mar;9(3):824. PMC7141375, F1

The canonical pathway of ET-1. Active ET-1 is synthesized from precursors via endothelin converting enzymes (ECE). ET-1 signals via two G protein-coupled receptors, ETA and ETB, both of which share the same Gq/11signaling pathway. Activation of a receptor leads to the activation of phospholipase C (PLC), which processes the molecule phosphatidylinositol 4,5-bisphosphate (PIP2) into inositol trisphosphate (IP3) and diacylglycerol (DAG). IP3 binds its receptor located on the sarcoplasmic reticulum (SR), followed by a release of Ca2+ into the cytosol. Arrows describe cause–effect relationships. The right panel is a zoom-in (big arrow) of the box region. CaM, calmodulin; MLCK, myosin light-chain kinase; PKC, protein kinase C; ROC, receptor-operated channel; RyR, ryanodine receptor; VOC, voltage-gated channel. Parts of the figure are drawn using pictures from Servier Medical Art (https://smart.servier.com), licensed under a Creative Commons Attribution 3.0 Unported License (https://creativecommons.org/licenses/by/3.0).
